Organism: Homo sapiens
Source: CollecTRI2
Regulator class: candidate transcription cofactor
Content: signed links from curated resources and from text mining of abstracts (ExTRI2); counts in brackets are statements of an increase or a decrease

Activated targets (3):
- ELN (elastin): ExTRI2; PMID 25462850
- NOS3 (nitric oxide synthase 3): ExTRI2; PMID 21601275
- PAX6 (paired box 6): ExTRI2; PMID 26419218, 22266513

Regulator: ELP4 (elongator acetyltransferase complex subunit 4)
